Category: Esophagus
Organism: Homo sapiens
Source: UniProt tissue, tissue

Members (110):
ADAMTS5, ADM2, ALDH3A1, B3GNT3, B3GNT4, BRDT, CCDC69, CLCA2, CLIC4, COL17A1, CRNN, DHRS9, DKK4, DPP4, DSC3, DSG3, DUOXA1, DYM, ENPP7, ERBB2, ERO1A, FANCD2, FLG2, FOLH1, GALNT12, GPBAR1, GPR15LG, GSDMC, HSPB1, IL36G, ILDR2, KRT13, KRT19, KRT6B, KRT6C, KRT7, KRTDAP, LCE1A, LCE1B, LCE1C, LCE1D, LCE1E, LCE1F, LCE2A, LCE2B, LCE2C, LCE2D, LCE3A, LCE3B, LCE3C
LCE3D, LCE3E, LCE4A, LCE5A, LYPD3, LZTFL1, MOGAT3, MSMB, MUC4, MUCL3, MYH11, NCCRP1, NPSR1, NUDT6, OSBPL3, PGLYRP3, PGLYRP4, PLS3, PMS2P1, PMS2P2, PNN, POU5F1B, PROM2, PRR7, PRSS22, RHCG, RWDD3, S100A16, SBSN, SCEL, SDR16C5, SERPINA2, SFTA2, SLURP2, SMARCAD1, SOX13, SOX17, SPRR1B, SPRR2B, STK33, SUSD4, TFF1, TMPRSS11A, TNFRSF10B, TNFRSF6B, TPR, TRAF4, TRPV6, TTBK1, UGT1A1
UGT1A10, UGT1A3, UGT1A4, UGT1A5, UGT1A6, UGT1A7, UGT1A9, USH2A, VSIG10L, WFDC12